Relations of Homo sapiens ETS1 in PhosphoSitePlus, through Pathway Commons

ETS1 has its phosphorylation controlled by CAMK2A [PMID 12475968, 19690332, 20435626, 20736484, 21712546, 21983960 and 12 more]; GSK3B [PMID 23186163, 34023818]; MAPK1 [PMID 8552081, 8761310, 9864370, 10358095, 11739801, 11782450 and 12 more]; MAPK7 [PMID 8552081, 8761310, 12048211, 20361728, 20435626, 21441955 and 5 more]; SRC [PMID 19276368, 19690332, 22424773, 25117710, 36305724]; YES1 [PMID 19276368, 19690332, 22424773, 25117710, 36305724].
ETS1 has its state changed by MAPK1 [PMID 8552081, 8761310, 9864370, 10358095, 11739801, 11782450 and 13 more].